Simplified representation of the flavonoid biosynthetic pathway of grapevine leading to the three major classes of end products: flavonols, PAs, and anthocyanins
The Grapevine R2R3-MYB Transcription Factor VvMYBF1 Regulates Flavonol Synthesis in Developing Grape Berries. Stefan Czemmel, et al. Plant Physiol. 2009 Nov;151(3):1513-1530. PMC2773091, Figure 1

Simplified representation of the flavonoid biosynthetic pathway of grapevine leading to the three major classes of end products: flavonols, PAs, and anthocyanins. Note that the activity of FLS is required for the synthesis of flavonols, the activity of UFGT is required for the synthesis of anthocyanins, while the activities of ANR and LAR are specifically required for the synthesis of the precursors catechin and epicatechin of PA formation. ANR, Anthocyanidin reductase; 4CL, 4-coumaroyl-CoA synthase; C4H, cinnamate-4-hydroxylase; CHI, chalcone isomerase; CHS, chalcone synthase; DFR, dihydroflavonol 4-reductase; F3H, flavanone-3β-hydroxylase; F3′H, flavonoid-3′-hydroxylase; F3′5′H, flavonoid-3′,5′-hydroxylase; FLS, flavonol synthase; LAR, leucoanthocyanidin reductase; LDOX, leucoanthocyanidin dioxygenase; OMT, O-methyltransferase; PAL, Phe ammonia lyase; RT, rhamnosyl transferase; UFGT, UDP-Glc:flavonoid-3-O-glucosyltransferase; UGT, UDP-glycosyltransferase. Note that for simplification, flavonoids catalyzed by the enzymes DFR, LDOX, LAR, and ANR have been omitted; therefore, only the final products anthocyanins and PAs are shown.

Automatic matches of the figure's words to Homo sapiens gene names (unchecked): LYST, PTPRF
